ssDNA-RPA (single stranded DNA)
Signalling relations curated in SPIKE. Organism: Homo sapiens.

- Complex with members: ssDNA, RPA
- Downstream: ssDNA-RPA activates (+) RAD17 by physical interaction [Harper 2007, PMID 18082599]